OptFlux repository model iSR432: sugar metabolism
Organism: an organism that the file does not name
5 reactions.

reaction | equation | compartment | EC | gene rule | PMID
b-galactosidase | H2O + Lactose C12H22O11 → D-Galactose + glc-D | cytosol | 3.2.1.108 | - | -
hexokinase(D-fructose:ATP) | ATP C10H12N5O13P3 + D-Fructose → ADP C10H12N5O10P2 + D-Fructose 6-phosphate + H+ | cytosol | 2.7.1.4 | - | -
UTP-glucose-1-phosphateuridylyltransferase | D-Glucose 1-phosphate + H+ + UTP C9H11N2O15P3 ⇌ Diphosphate + UDPglucose | cytosol | 2.7.7.9 | - | -
UDPglucose4-epimerase | UDPglucose ⇌ UDPgalactose | cytosol | 5.1.3.2 | - | -
UDPglucose6-dehydrogenase | H2O + 2 NAD+ + UDPglucose ⇌ 3 H+ + 2 NADH + UDP-D-glucuronate | cytosol | 1.1.1.22 | - | -